Organism: Anaeromyxobacter sp. (strain K)

Sub-pathway: 5-aminolevulinate from L-glutamyl-tRNA(Glu)
Step 2 of 2: Glutamate-1-semialdehyde 2,1-aminomutase, gene hemL (AnaeK_4480), UniProt B4UKE6, EC 5.4.3.8
  (S)-4-amino-5-oxopentanoate = 5-aminolevulinate [RHEA:14265]
  Cofactors: pyridoxal 5'-phosphate
  Location: Cytoplasm
  Evidence for the pathway: by sequence model

Pathway: protoporphyrin-IX biosynthesis (porphyrin-containing compound metabolism) in Anaeromyxobacter sp. (strain K).
